NR5A1 (nuclear receptor subfamily 5 group A member 1)
Homo sapiens, PhosphoSitePlus regulatory sites

Protein type: Nuclear receptor; Transcription, coactivator/corepressor
UniProt: Q13285

Modified sites with a known effect (7):
- K34 acetylation: LLTCESCkGFFKRTV | domain zf-C4 | function: protein stabilization; intracellular localization | process: transcription, induced | note: localization to the cytoplasm | PMID 11479297
- K38 acetylation: ESCKGFFkRTVQNNK | domain zf-C4 | function: protein stabilization; intracellular localization | process: transcription, induced | note: localization to the cytoplasm | PMID 11479297
- K72 acetylation: CPFCRFQkCLTVGMR | domain zf-C4 | function: protein stabilization; intracellular localization | process: transcription, induced | note: localization to the cytoplasm | PMID 11479297
- K119 sumoylation: QIRANGFkLETGPPM | function: molecular association, regulation; intracellular localization | process: transcription, inhibited | protein binding: PITX1 (disrupted); RAD54L2 (induced) | other binding: DNA (induced) | PMID 15192092; 19692572; 19995909
- K119 ubiquitylation: QIRANGFkLETGPPM | function: molecular association, regulation | process: transcription, induced | protein binding: PITX1 (induced) | PMID 19995909
- K194 sumoylation: AFPGRAIkSEYPEPY | function: sumoylation; molecular association, regulation; intracellular localization | process: transcription, inhibited | protein binding: RAD54L2 (induced) | other binding: DNA (induced) | PMID 15192092; 19692572
- S203 phosphorylation: EYPEPYAsPPQPGLP | function: activity, induced; molecular association, regulation | process: transcription, induced | protein binding: PITX1 (induced) | PMID 14596681; 17901130; 19995909; 35592512
